# Ubiquitin E3 ligase (Tceb1, Tceb2, Tceb3, Cul5, Rbx1)

Organism: Rattus norvegicus
Source: CORUM
Purification: coimmunoprecipitation
Reference: PMID 11384984

Ubiquitin E3 ligases covalently attach ubiquitin to a lysine residue on target proteins. The ubiquitin ligase is referred to as an E3 and operates in conjunction with an E1 ubiquitin-activating enzyme and an E2 ubiquitin-conjugating enzyme. Polyubiquitination marks proteins for degradation by the proteasome.

Subunits (5):
- Cul5 (cullin 5): Cullin-5
- Eloa (elongin A): Transcription elongation factor B polypeptide 3
- Elob (elongin B): Transcription elongation factor B polypeptide 2
- Eloc (elongin C): Transcription elongation factor B polypeptide 1
- Rbx1 (ring-box 1): Protein Rbx1

Synonyms: Elongin A-Elongin BC-Cul5-Rbx1 complex
Functions: protein ubiquitination; ubiquitin-dependent protein catabolic process
